# Globoside Para-Forssman (t18:0)

SwissLipids class SLM:000758240.
Synonyms: beta-D-GalNAc-(1->3)-beta-D-GalNAc-(1->3)-alpha-D-Gal-(1->4)-beta-D-Gal-(1->4)-beta-D-Glc-(1<->1')-ceramide(t18:0)
Parent class: Globoside Para-Forssman
Formula: C53H94N3O29R
SMILES: [C@H]([C@@H]([C@@H](CCCCCCCCCCCCCC)O)O)(NC(=O)*)CO[C@@H]1O[C@@H]([C@@H](O[C@@H]2O[C@@H]([C@H](O[C@@H]3[C@@H]([C@@H](O[C@H]4[C@@H]([C@H]([C@@H](O)[C@H](O4)CO)O[C@H]5[C@@H]([C@H]([C@@H](O)[C@H](O5)CO)O)NC(C)=O)NC(C)=O)[C@H]([C@@H](CO)O3)O)O)[C@@H]([C@H]2O)O)CO)[C@@H]([C@H]1O)O)CO
ChEBI: CHEBI:141031
Lipid structures in the class: 85